A human gene variant entry

Variations:
  mutations; OmimVar: 158343

Networks:
  Cobalamin transport and metabolism (nt06538)

Diseases:
  Deafness, autosomal dominant (H00604)

Name of this variant: ABCC1 deficiency
KEGG variant 4363v1, Homo sapiens
Type: Loss of function
Gene: ABCC1  ATP binding cassette subfamily C member 1 (ABCC1 blood group)

References:
  Li M et al. Extrusion pump ABCC1 was first linked with nonsyndromic hearing loss in humans by stepwise genetic analysis. Genet Med 21:2744-2754 (2019) doi:10.1038/s41436-019-0594-y
